MNXR132191: 2-dehydro-3-deoxy-phosphogluconate/2-dehydro-3-deoxy-6-phosphogalactonate aldolase

Reaction: Unknown (MNXM1104963) = pyruvate (MNXM23) + L-glyceraldehyde (MNXM7478)
Not balanced or not checked.
Compounds:
- Unknown (MNXM1104963; sabiorkM:7)
- pyruvate (MNXM23; chebi:15361), C3H3O3, charge -1, SMILES CC(=O)C(=O)[O-]
- L-glyceraldehyde (MNXM7478; chebi:27975), C3H6O3, charge 0, SMILES O=C[C@@H](O)CO
EC numbers: 4.1.2.55 (2-dehydro-3-deoxy-phosphogluconate/2-dehydro-3-deoxy-6-phosphogalactonate aldolase)

The same reaction in each source database:
- SABIO-RK 13634: Pyruvate + L-Glyceraldehyde = Unknown
